# 2-Methylthiobenzothiazole
KEGG compound C10910

Properties
Formula: C8H7NS2
Exact mass: 181.0020
Mol weight: 181.28

Cross-references
CAS: 615-22-5
PubChem: 13093
ChEBI: 1217
NIKKAJI: J37.327C
